Nichinto
KEGG drug D07025

Properties
* Component: Pinellia tuber, Poria sclerotium, Citrus unshiu peel, Glycyrrhiza, Ginger

Efficacy
* Anti-emetic

Classification
* Therapeutic category of drugs in Japan > 5  Crude drugs and Chinese medicine formulations > 52  Traditional Chinese medicines > 520  Traditional Chinese medicines > 5200  Traditional Chinese medicines
* Classification of Japanese OTC drugs > Kampo preparations > 78 Kampo formulas (210 formulas)
* Risk category of Japanese OTC drugs > Second-class OTC drugs > TCM formulas > Nichinto
* Traditional Chinese Medicine in Japan > Formulas > Formulas for stomach > Antidiarrheal and antiemetic formulas
* Traditional Chinese Medicine in Japan > Formulas > Formulas for dampness > Diuretic formulas

Comment
* Therapeutic category: 5200
* Product: D07025<JP>

Cross-references
* PubChem: 51091367
